In this illustration, potential mechanisms of tumor cell survival via crosstalk between components of the MET pathway, glycolysis, and autophagy are depicted
Cabozantinib exhibits potent antitumor activity in colorectal cancer patient-derived tumor xenograft models via autophagy and signaling mechanisms. Aaron J Scott, et al. Mol Cancer Ther. 2018 Oct;17(10):2112-2122. PMC6168336, Figure 6:

In this illustration, potential mechanisms of tumor cell survival via crosstalk between components of the MET pathway, glycolysis, and autophagy are depicted. Basal levels of autophagy are typically low through mTOR inhibition of ULK1, a key enzyme in upregulation of autophagy, and glycolysis predominates as the main mechanism for ATP generation. Aberrant MET activation leads to upregulation of downstream effectors including components of the PI3K/AKT/mTOR pathway and glycolytic metabolism is maintained. Through blockade of MET and subsequent indirect activation of ULK1 through the absence of negative feedback with mTOR inhibition, upregulation in autophagy occurs to maintain cellular homeostasis. A simplified canonical pathway of autophagy (steps 1–4) are shown.

Automatic matches of the figure's words to Homo sapiens gene names (unchecked): AXL, HGF, MTOR, ATG3
